Kynurenine pathway with a focus on KYNA synthesis
The Synthesis of Kynurenic Acid in Mammals: An Updated Kynurenine Aminotransferase Structural KATalogue. Franca Rossi, et al. Front Mol Biosci. 2019;6:7. PMC6400995, F1

The kynurenine pathway with a focus on KYNA synthesis. (A) NFK, N-formylkynurenine; L-KYN, L-kynurenine; KYNA, kynurenic acid; 3-HK, 3-hydroxykynurenine; XA, xanthurenic acid; AA, anthranilic acid; 3-HAA, 3-hydroxyanthranilic acid; ACMS, 2-amino-3-carboxymuconate-6-semialdehyde; AMS, 2-aminomuconate-6-semialdehyde; PA, picolinic acid; CBA, cinnabarinic acid; QA, quinolinic acid; NAD, nicotinamide adenine dinucleotide. Inset: 1. At the beginning of the transamination reaction, the catalytic lysine of KAT is bound to the PLP molecule. 2. The α-amino group of L-KYN substitutes for Lys and binds to the cofactor, forming an external aldimine intermediate. 3. At the end of the first half-reaction, the resulting α-keto acid undergoes an intramolecular condensation reaction, releasing the final product, KYNA, and leaving the cofactor in the pyridoxamine phosphate (PMP) form, then, an α-keto acid is required to bring the enzyme back to its initial state through a series of equivalent reversed reactions (not shown). (B) The multiplicity of KYNA actions inside and outside the CNS. KYNA acts as an antagonist of specific receptors both at the synapses and at extra-synaptic sites (only selected targets are shown); KYNA possesses immunomodulatory properties mainly by behaving as an agonist/ligand of GPR35 and AHR. KYNA participates in the direct scavenging of ROS; BBB, blood-brain barrier. (C) Analysis of protein sequence similarity among different KATs, including representatives of non-mammalian KATs (Mj, Methanocaldococcus jannaschii; Ph, Pyrococcus horikoshii; Ae, Aedes aegypti; Ag, Anopheles gambiae; HKT, 3-hydroxykynurenine aminotransferase). The values in brackets refer to the percentage sequence identity to the corresponding human isoenzyme; *no significant sequence identity. The phylogenetic tree was generated by iTOL (Letunic and Bork, ). (D) Comparison of selected kinetic constants for the transformation of KYN to KYNA and 3-HK to XA catalyzed by the indicated KATs; (Han et al., , , , ).

Automatic matches of the figure's words to Homo sapiens gene names (unchecked): KMO, HAAO, ACMSD, GPR35, AHR, MT-ND4, MT-ND3
